Protein: EPOR (erythropoietin receptor)
Species: Homo sapiens
Database: PhosphoSitePlus regulatory sites
Protein type: Membrane protein, integral; Receptor, cytokine
UniProt: P19235

Modified sites with a known effect (9):
- Y309 phosphorylation: GNFQLWLyQNDGCLW | function: phosphorylation | process: cell growth, altered | PMID 15878737
- Y368 phosphorylation: SEHAQDTyLVLDKWL | function: activity, induced; molecular association, regulation; phosphorylation | process: cell cycle regulation; apoptosis, inhibited; transcription, altered; signaling pathway regulation; cell growth, altered | protein binding: STAT5A (induced); SOCS3 (induced) | note: promotes STAT5 and JAK2 phosphorylation; activates Stat5 | PMID 10455108; 11290583; 12027890; 12506011; 14662339; 15878737; 19187767; 8657137
- Y426 phosphorylation: ASAASFEyTILDPSS | function: activity, induced; molecular association, regulation; activity, inhibited; phosphorylation | process: cell cycle regulation; apoptosis, induced; apoptosis, inhibited; signaling pathway regulation; cell growth, altered | protein binding: STAT5A (induced); SHIP (induced); SOCS3 (induced); CISH (induced) | PMID 10455108; 10660611; 11290583; 12027890; 12441334; 12506011; 14662339
- Y454 phosphorylation: PTPPHLKyLYLVVSD | function: molecular association, regulation | process: apoptosis, inhibited | protein binding: SHIP (induced); SOCS3 (induced); LNK (induced) | PMID 10660611; 12027890; 14662339; 38417019
- Y456 phosphorylation: PPHLKYLyLVVSDSG | function: molecular association, regulation | process: apoptosis, inhibited | protein binding: SHIP (induced); SOCS3 (induced) | PMID 10660611; 12027890; 14662339
- Y468 phosphorylation: DSGISTDySSGDSQG | process: apoptosis, inhibited | PMID 14662339
- Y485 phosphorylation: GGLSDGPySNPYENS | process: apoptosis, inhibited | PMID 14662339
- Y489 phosphorylation: DGPYSNPyENSLIPA | process: apoptosis, inhibited | PMID 14662339
- Y504 phosphorylation: AEPLPPSyVACS___ | process: apoptosis, inhibited | PMID 14662339
